An enzyme class
Reactions measured:
- L-Serine + 5,6,7,8-Tetrahydromethanopterin <-> H2O + Glycine + 5,10-Methylenetetrahydromethanopterin
- ATP + Formate + 5'-Phosphoribosylglycinamide <-> ADP + Phosphate + 5'-Phosphoribosyl-N-formylglycinamide
- 10-Formyltetrahydrofolate + dTDP-4-amino-4,6-dideoxy-D-glucose <-> 5,6,7,8-Tetrahydrofolate + dTDP-4-formamido-4,6-dideoxy-D-glucose

EC 2.1.2, Hydroxymethyl-, formyl- and related transferases (SABIO-RK enzyme)
Class: Transferases > Transferring one-carbon groups > Hydroxymethyl-, formyl- and related transferases